L-Phenylalanyl-tRNA(Phe)
KEGG compound C03511

Properties
* Formula: C19H26NO11PR2(C5H8O6PR)n

Reactions
* ATP + L-Phenylalanine + tRNA(Phe) <=> AMP + Diphosphate + L-Phenylalanyl-tRNA(Phe) (R03660, EC 6.1.1.20)
* L-Leucyl-tRNA + L-Phenylalanyl-tRNA(Phe) <=> tRNA(Leu) + tRNA(Phe) + Cyclo(L-leucyl-L-phenylalanyl) (R10334, EC 2.3.2.20)

Pathways
* Aminoacyl-tRNA biosynthesis (map00970)

Comment
* Generic compound in reaction hierarchy

Cross-references
* PubChem: 6321
